Relations of Homo sapiens RBL1 in Comparative Toxicogenomics Database, through Pathway Commons
This database curates links between chemicals and genes. Its gene-to-gene pairs are inferred by rule, often only because both genes are linked to the same chemical, so the cited papers may not show a direct effect.

RBL1 has its expression controlled by CYP3A4 [PMID 33884520]; EGF [PMID 24758408]; RB1 [PMID 7791762, 20100483].
RBL1 has its state changed by CYP2A6 [PMID 16862215]; RB1 [PMID 20100483]; TGFB1 [PMID 12417722].
RBL1 is affected by (-)-demecolcine [PMID 23649840]; 17beta-estradiol [PMID 24758408]; 2,3,7,8-tetrachlorodibenzodioxine [PMID 11007951, 15667827, 23152189, 32109520, 33387578]; Arsenic Trioxide [PMID 29159499]; CGP 52608 [PMID 28238834]; Copper [PMID 20971185, 30911355]; FR900359 [PMID 37730182]; GW 3965 [PMID 31437187]; Glyphosate [PMID 31295307]; N(alpha)-methyl-L-tryptophan [PMID 31054353]; N-benzyloxycarbonyl-L-leucyl-L-leucyl-L-leucinal [PMID 20100483]; Nicotine [PMID 16862215]; Vincristine [PMID 23649840]; all-trans-retinoic acid [PMID 33167477]; alvocidib [PMID 9829756]; aristolochic acid A [PMID 33212167]; atrazine [PMID 18585445]; benzo[a]pyrene [PMID 27901495, 32234424, 33411230]; benzo[a]pyrene diol epoxide I [PMID 20382639]; bis(2-chloroethyl) sulfide [PMID 33491125]; bisphenol A [PMID 25181051, 29275510, 32981897]; butanal [PMID 26079696]; caffeine [PMID 35688186]; calcitriol [PMID 21592394]; calyculin a [PMID 12621062].
RBL1 is affected by camptothecin [PMID 15585644]; cannabidiol [PMID 36519830]; chelator [PMID 30911355]; cobalt dichloride [PMID 19320972, 19376846]; copper(II) sulfate [PMID 19549813]; cycloheximide [PMID 11007951, 20100483]; doxorubicin [PMID 16537896]; folic acid [PMID 21867686]; hydralazine [PMID 17183730]; hydrogen peroxide [PMID 12621062]; irinotecan [PMID 15956246]; lamivudine [PMID 15784690]; methotrexate [PMID 24449571]; methylmercury chloride [PMID 28001369]; okadaic acid [PMID 12621062]; oxybenzone [PMID 36581016]; palbociclib [PMID 20100483, 20473330]; paracetamol [PMID 22230336, 33387578]; quercetin [PMID 23727915]; raloxifene hydrochloride [PMID 26660119]; ritonavir [PMID 19386116]; seliciclib [PMID 20100483]; silicon dioxide [PMID 25895662]; silver(1+) nitrate [PMID 22831968]; sirolimus [PMID 12417722].
RBL1 is affected by sunitinib [PMID 31533062]; testosterone [PMID 21592394]; troglitazone [PMID 19140230]; valproic acid [PMID 17183730, 28001369]; zidovudine [PMID 15784690].
RBL1 is in a complex with CCNA2 [PMID 1531040, 12096339]; CDC25A; CDC6; CDK2; E2F4 [PMID 12096339, 12150994, 14681455, 23842645, 35082292]; PLK1; RNR2; RORA.